Pathway figure: Munc18c: A Controversial Regulator of Peripheral Insulin Action
Paper: Munc18c: A Controversial Regulator of Peripheral Insulin Action. Latha Ramalingam, et al. Trends Endocrinol Metab. ;25(11):601-608. PMC4253632, Figure 1

Caption: Binding of insulin to the insulin receptor (IR) triggers downstream signaling cascades that culminate in GLUT4 exocytosis leading to glucose uptake. IR phosphorylates IRS-1 to trigger a PI3K-dependent pathway to evoke trafficking of GLUT4 storage vesicles to the PM. In parallel, IR phosphorylates Munc18c in an IRS-1 and PI3K-independent pathway, preparing the SNARE proteins at the PM for the incoming GLUT4 vesicles, culminating in GLUT4 deposition onto the cell surface to facilitate glucose uptake into these cell types. PI3K, phosphatidylinositol-3 kinase; PDK1, phosphoinositide dependent kinase 1; Akt/PKB, protein kinase B; AS160, a Rab GTPase-activating protein.
